Zfp488 (MGI:MGI:2686052)
Organism: Mus musculus
Type: Gene Ontology causal activity model

Annotated activities:
- Zfp488 acts causally upstream of or within positive regulation of oligodendrocyte differentiation [PMID 16908628]
- Zfp488 acts causally upstream of or within negative regulation of DNA-templated transcription [PMID 16908628]
- Zfp488 acts causally upstream of or within oligodendrocyte development [PMID 16908628]
- Zfp488 has protein binding; input Olig2 [PMID 16908628]
Other statements:
- Zfp488 (located in nucleus) [PMID 16908628]